Reaction: ATP(4-) (CHEBI:30616) + water (CHEBI:15377) => hydrogenphosphate (CHEBI:43474) + ADP(3-) (CHEBI:456216) + hydron (CHEBI:15378)

Mechanism proposal 1 (rating 3 of 3): The reaction proceeds through in-line nucleophilic attack of a water molecule on the gamma phosphate of ATP which happens via Asp 235 which activates the water molecule by accepting a proton. Thus the nucleophile can then go on to attack the gamma phosphate. This results in a pentavalent phosphate transition state stabilised by contacts with the amide groups and side chains of Gly 91, Gly 93, Lys 94, Ser 95, Tyr 96 and the Magnesium ion at the active site. The pentavalent phosphate transition state then collapses to release ADP and Pi, resulting in the conformational change that powers the extension of the microtubules.
Step 1. 
References: (PMID:11707393)

Catalytic residues:
- Gly91 (Gly91 in PDB 1goj chain A, CATH 3.40.850.10), main-N: 
- Gly93 (Gly93 in PDB 1goj chain A, CATH 3.40.850.10), main-N: 
- Lys94 (Lys94 in PDB 1goj chain A, CATH 3.40.850.10): 
- Lys94 (Lys94 in PDB 1goj chain A, CATH 3.40.850.10), main-N: 
- Ser95 (Ser95 in PDB 1goj chain A, CATH 3.40.850.10): 
- Ser95 (Ser95 in PDB 1goj chain A, CATH 3.40.850.10), main-N: 
- Tyr96 (Tyr96 in PDB 1goj chain A, CATH 3.40.850.10): 
- Tyr96 (Tyr96 in PDB 1goj chain A, CATH 3.40.850.10), main-N: 
- Asp235 (Asp235 in PDB 1goj chain A, CATH 3.40.850.10): 
- Gly238 (Gly238 in PDB 1goj chain A, CATH 3.40.850.10), main-N: 

The enzyme is plus-end-directed kinesin ATPase (EC 5.6.1.3), M-CSA entry 779. Reference protein: kin (P48467) of Neurospora crassa (strain ATCC 24698 / 74-OR23-1A / CBS 708.71 / DSM 1257 / FGSC 987).
The fast kinesin from the fungus N.crassa is able to use the energy from ATP hydrolysis in order to power conformational change that leads to the extension of microtubules. Its main function is to cause the growth of hyphae, the root-like system that allows the fungus to feed. Structurally the protein shows a similar catalytic domain to many other proteins involved in nucleotide hydrolysis, especially G proteins such as Ras, suggesting a common evolutionary origin. The kinesin is the fastest yet known able to cause movement of 0.5 micrometers per second.
